Organism: Methylobacterium radiotolerans (strain ATCC 27329 / DSM 1819 / JCM 2831 / NBRC 15690 / NCIMB 10815 / 0-1)

Member: Formate--tetrahydrofolate ligase, gene fhs (Mrad2831_4072), UniProt B1M0D1, EC 6.3.4.3
  (6S)-5,6,7,8-tetrahydrofolate + formate + ATP = (6R)-10-formyltetrahydrofolate + ADP + phosphate [RHEA:20221]
  Evidence for the pathway: by sequence model
Member: Serine hydroxymethyltransferase, gene glyA (Mrad2831_3956), UniProt B1LZ88, EC 2.1.2.1
  (6R)-5,10-methylene-5,6,7,8-tetrahydrofolate + glycine + H2O = (6S)-5,6,7,8-tetrahydrofolate + L-serine [RHEA:15481]
  Cofactors: pyridoxal 5'-phosphate
  Location: Cytoplasm
  Function: Catalyzes the reversible interconversion of serine and glycine with tetrahydrofolate (THF) serving as the one-carbon carrier. This reaction serves as the major source of one-carbon groups required for the biosynthesis of purines, thymidylate, methionine, and other important biomolecules. Also exhibits THF-independent aldolase activity toward beta-hydroxyamino acids, producing glycine and aldehydes, via a retro-aldol mechanism.
  Evidence for the pathway: by sequence model

Pathway: tetrahydrofolate interconversion (one-carbon metabolism) in Methylobacterium radiotolerans (strain ATCC 27329 / DSM 1819 / JCM 2831 / NBRC 15690 / NCIMB 10815 / 0-1).
